Relations of Homo sapiens LOXL4 in HumanCyc, through Pathway Commons
Pathway Commons derived these pairs by rule from the database's reactions. Any PMIDs belong to those reactions, and may not test the pair.

LOXL4 catalyses a step that follows the step catalysed by ABHD14B [PMID 31478652]; PARK7 [PMID 25416785].
LOXL4 catalyses a step that precedes the step catalysed by CAT [PMID 10666617, 12872997]; CPS1 [PMID 6249820, 7248316]; EPX; GLUL [PMID 8551033, 9359847]; GMPR; GMPR2; GNPDA1; GNPDA2; GPX1 [PMID 5549561, 8204670]; GPX2 [PMID 8428933]; GPX3 [PMID 41816, 3619451, 3668526, 3693360, 5246001, 9639555 and 2 more]; GPX5 [PMID 41816, 3619451, 3693360, 5246001, 9639555, 18936159 and 1 more]; GPX6 [PMID 41816, 3619451, 3693360, 5246001, 9639555, 18936159 and 1 more]; GPX7 [PMID 22157330]; GPX8; LPO [PMID 41816, 265188, 348097, 352945, 396883, 3349029 and 19 more]; PRDX1; PRDX2; PXDN [PMID 41816, 5246001, 15951440, 19729652, 22842973, 22976969 and 2 more]; PXDNL; TPO [PMID 41816, 67547, 1722671, 5246001].
LOXL4 controls production of ammonium; hydrogen peroxide [PMID 41816, 5246001].